ethylisopropylamiloride
organism not stated, Comparative Toxicogenomics Database, MeSH C039614

Ethylisopropylamiloride results in decreased activity of protein:
- SLC9A1 (PMID 16884771)

Ethylisopropylamiloride affects the splicing of mRNA:
- SMN2 (PMID 21819082)
